GUS1 (SGD:S000003214)
Organism: Saccharomyces cerevisiae S288C
Type: Gene Ontology causal activity model

Annotated activities:
- GUS1 has glutamate-tRNA ligase activity [direct assay: PMID 11069915]
- GUS1 has mRNA binding [high throughput direct assay: PMID 23222640]
- GUS1 has no recorded biological process [no data found: GO_REF:0000015]
Other statements:
- GUS1 (located in cytoplasm) [direct assay: PMID 23222640]
- GUS1 (located in cytoplasm) [high throughput direct assay: PMID 14562095]
- GUS1 (located in cytoplasmic stress granule) [high throughput direct assay: PMID 26777405]
- GUS1 (located in mitochondrion) [direct assay: PMID 19417106]
- GUS1 (part of methionyl glutamyl tRNA synthetase complex) [direct assay: PMID 11069915]